Regulon: NrdR regulon
Species: Oceanicola batsensis HTCC2597
Database: RegPrecise 3
Biological process: Deoxyribonucleotide biosynthesis
Effector: Deoxyribonucleotides
Regulator family: NrdR
Regulator locus tag: OB2597_01015
Regulog: NrdR - Rhodobacterales
Regulator type: Transcription factor
Regulation mode: repressor
Size: 1 genes in 1 operons
Method: comparative genomics reconstruction; positions are relative to the first gene's start codon

Regulated operons:
- nrdJ. Site: CCACCACATATTGAGG at -179 (score 4.8). Genes: nrdJ (OB2597_03639): Ribonucleotide reductase of class II (coenzyme B12-dependent) (EC 1.17.4.1).
